One subsystem of Recon3D flux-consistent model, a genome-scale metabolic model of Homo sapiens, version 3.01: 36 reactions and 33 genes.

1. Phenylalanine Transaminase, Mitochondrial, EC 2.6.1.58
   2-Oxoglutarate + L-Phenylalanine <=> L-Glutamate + Keto-Phenylpyruvate  (mitochondrion)
   Genes: TAT or GOT2

2. L-Phenylalanine, Tetrahydrobiopterin:Oxygen Oxidoreductase (4-Hydroxylating), EC 1.14.16.1
   Oxygen + 5,6,7,8-Tetrahydrobiopterin + L-Phenylalanine => L-Tyrosine + 4A-Hydroxytetrahydrobiopterin  (cytosol)
   Genes: PAH
   Evidence: PMID 10727395, 9450897
   KEGG R01518
   Note: SAB  unlumped form of PHETHPTOX according to PMID 10727395

3. L-Tyrosine, Tetrahydrobiopterin:Oxygen Oxidoreductase (3-Hydroxylating), EC 1.14.16.2
   Oxygen + 5,6,7,8-Tetrahydrobiopterin + L-Tyrosine => Water + L-Dopa + 6,7-Dihydrobiopterin  (cytosol)
   Genes: TH
   KEGG R01815

4. HMR 6876
   2-Carboxy-2,3-Dihydro-5,6-Dihydroxyindole + L-Dopaquinone <=> L-Dopa + L-Dopachromate  (cytosol)
   Evidence: PMID 11744399
   KEGG R03672

5. L-Tyrosine:Oxygen Oxidoreductase, EC 1.14.18.1
   Oxygen + 2 Proton + L-Tyrosine => Water + L-Dopa  (cytosol)
   Genes: TYR
   KEGG R00731

6. L-Tyrosine:Oxygen Oxidoreductase (Deaminating), EC 1.4.3.2
   Water + Oxygen + L-Tyrosine => Hydrogen Peroxide + Ammonium + 3-(4-Hydroxyphenyl)Pyruvate  (cytosol)
   Genes: IL4I1
   Evidence: PMID 15865, 3207426, 4396841, 7719646, 7999802
   KEGG R00729

7. (R)-4-Hydroxyphenyllactate Dehydrogenase, EC 1.1.1.222, 1.1.1.237
   Proton + Nicotinamide Adenine Dinucleotide - Reduced + 3-(4-Hydroxyphenyl)Pyruvate => Nicotinamide Adenine Dinucleotide + 3-(4-Hydroxyphenyl)Lactate  (cytosol)
   KEGG R03336

8. L-Tyrosine, L-Dopa:Oxygen Oxidoreductase, EC 1.14.18.1
   Oxygen + L-Tyrosine => Water + L-Dopaquinone  (cytosol)
   Genes: TYR
   KEGG R02078

9. L-Phenylalanine Carboxy-Lyase, EC 4.1.1.28
   Proton + L-Phenylalanine => Carbon Dioxide + 2-Phenylethanaminium  (cytosol)
   Genes: DDC

10. Phenethylamine Oxidase, EC 1.4.3.6
   Water + Oxygen + 2-Phenylethanaminium => Hydrogen Peroxide + Ammonium + Phenylacetaldehyde  (cytosol)
   Genes: AOC2 or MAOA or AOC1 or MAOB or AOC2
   Evidence: PMID 10389141, 15035803, 8920635, 9653080
   Note: JLR- Kegg reaction R02613

11. Phenylacetaldehyde:NAD+ Oxidoreductase Phenylalanine Metabolism Styrene Degradation, EC 1.2.1.5
   Water + Nicotinamide Adenine Dinucleotide + Phenylacetaldehyde => 2 Proton + Nicotinamide Adenine Dinucleotide - Reduced + Phenylacetate  (cytosol)
   Genes: ALDH3B1 or ALDH3A1 or ALDH3B2 or ALDH1A3
   Evidence: PMID 15230339

12. Phenylacetate Coenzyme A Ligase, EC 6.2.1.30
   Adenosine Triphosphate + Coenzyme A + Phenylacetate => Adenosine Monophosphate + Diphosphate + Phenylacetyl Coenzyme A  (cytosol)

13. Phenylacetyl Coenzyme A:L-Glutamine Alpha-N-Phenylacetyltransferase, EC 2.3.1.14
   L-Glutamine + Phenylacetyl Coenzyme A => Coenzyme A + (2S)-4-Carbamoyl-2-(2-Phenylacetamido)Butanoate  (cytosol)

14. Aldehyde:NADP+ Oxidoreductase Phenylalanine Metabolism, EC 1.2.1.5
   Water + Nicotinamide Adenine Dinucleotide Phosphate + Phenylacetaldehyde <=> 2 Proton + Nicotinamide Adenine Dinucleotide Phosphate - Reduced + Phenylacetate  (cytosol)
   Genes: ALDH3B1 or ALDH3A1 or ALDH3B2 or ALDH1A3
   Evidence: PMID 17379813, 18621017

15. Formation of Phenyl-Lactate, EC 1.1.1.28
   Nicotinamide Adenine Dinucleotide + Phenyllactate <=> Proton + Nicotinamide Adenine Dinucleotide - Reduced + Keto-Phenylpyruvate  (cytosol)
   Note: L-3-Phenyllactic acid (or PLA) is a chiral aromatic compound involved in phenylalanine metabolism. It is likely produced from phenylpyruvate via the action of lactate dehydrogenase. The D-form of this organic acid is typically derived from bacterial sources while the L-form is almost certainly endogenous. Levels of phenyllactate are normally very low in blood or urine. High levels of PLA in the urine or blood are often indicative of phenylketonuria (PKU) and hyperphenylalaninemia (HPA).

16. Phenylpyruvate:Oxygen Oxidoreductase (Hydroxylating, Decarboxylating), EC 1.13.11.27
   Oxygen + Keto-Phenylpyruvate => Carbon Dioxide + 2-Hydroxyphenylacetate  (cytosol)
   Genes: HPD

17. Phenylalanine Transaminase, EC 2.6.1.58
   2-Oxoglutarate + L-Phenylalanine <=> L-Glutamate + Keto-Phenylpyruvate  (cytosol)
   Genes: GOT1

18. Hydroxylation of 3- (3-Hydroxyphenyl)Propionate, EC 3.1.1.4
   Oxygen + Proton + Nicotinamide Adenine Dinucleotide Phosphate - Reduced + 3-(3-Hydroxy-Phenyl)Propionate => Water + Nicotinamide Adenine Dinucleotide Phosphate + 3-(3-Hydroxy-Phenyl)Propionate Hydroxy Derivative  (cytosol)
   Evidence: PMID 11375750
   Note: The findings demonstrate that most of the flavonoids studied become glucuronidated on absorption through the jejunum (and ileum), and this occurs after first being deglycosylated in the case of administered natural flavonoid glycosides [49]. The understanding of the biotransformation of flavonoids in the small intestine and the liver and that of their absorbed colonic metabolites is crucial for their bioactivity. The most common routes of metabolism are likely to be oxidation, reduction or hydrolysis, followed by conjugation reactions, or several competing pathways. Conjugation of hydroxyl gro

19. Glucuronidation of 3- (3-Hydroxyphenyl)Propionate Hydroxy Derivative
   Uridine-5'-Diphosphate-Glucuronate + 3-(3-Hydroxy-Phenyl)Propionate Hydroxy Derivative => Proton + Uridine Diphosphate + 3-(3-Hydroxy-Phenyl)Propionate Hydroxy Derivative Glucuronide  (cytosol)
   Evidence: PMID 11375750
   Note: The findings demonstrate that most of the flavonoids studied become glucuronidated on absorption through the jejunum (and ileum), and this occurs after first being deglycosylated in the case of administered natural flavonoid glycosides [49]. The understanding of the biotransformation of flavonoids in the small intestine and the liver and that of their absorbed colonic metabolites is crucial for their bioactivity. The most common routes of metabolism are likely to be oxidation, reduction or hydrolysis, followed by conjugation reactions, or several competing pathways. Conjugation of hydroxyl gro

20. Phenylacetate Coenzyme A Ligase, Mitochondrial
   Coenzyme A + Adenosine Triphosphate + Phenylacetate => Adenosine Monophosphate + Diphosphate + Phenylacetyl Coenzyme A  (mitochondrion)
   Note: No evidence found for such reaction, added for resolving deadend. Taken from the cytosolic version of the phenylacetate-CoA ligase reaction.

21. Glycine-N-Acetyltransferase
   Glycine + Phenylacetyl Coenzyme A <=> Proton + Coenzyme A + Phenylacetylglycine  (mitochondrion)
   Genes: GLYAT
   Evidence: PMID 18854818, 21591676
   Note: AH: The glycine-N-acyltransferase protein (GLYAT, gene ID 10249) conjugates glycine with acyl-CoA substrates in the mitochondrial. The protein is thought to be important in the detoxification of endogenous and xenobiotic acyl-CoAs. Two transcript variants encoding different isoforms have been found for this gene (NCBI Gene). Phenylacetylglycine (PAG) is a common mammalian-microbial co-metabolite. Somewhat debated in human, appears to be confused with phenylacetylglutamine sometimes (HMDB).

22. L-Metanephrine:Oxygen Oxidoreductase (Deaminating) (Flavin-Containing), EC 1.4.3.4
   Water + Oxygen + Metanephrine => Hydrogen Peroxide + 3-Methoxy-4-Hydroxyphenylglycolaldehyde + Methylammonium  (cytosol)
   Genes: MAOB or MAOA
   KEGG R04894

23. Catechol O-Methyltransferase, EC 2.1.1.6
   S-Adenosyl-L-Methionine + 3,4-Dihydroxymandelate <=> Proton + S-Adenosyl-L-Homocysteine + 3-Methoxy-4-Hydroxymandelate  (cytosol)
   Genes: COMT or LRTOMT
   KEGG R04887

24. 4-Coumarate:Coa Ligase (AMP-Forming), EC 6.2.1.12
   Adenosine Triphosphate + Coenzyme A + Trans-4-Coumarate => Adenosine Monophosphate + Diphosphate + P-Coumaroyl Coenzyme A  (cytosol)
   KEGG R01616

25. HMR 6785, EC 2.7.1.-
   Water + Nicotinamide Adenine Dinucleotide + Coenzyme A + P-Coumaroyl Coenzyme A => Proton + Nicotinamide Adenine Dinucleotide - Reduced + Acetyl Coenzyme A + 4-Hydroxybenzoyl Coenzyme A  (cytosol)
   KEGG R08767

26. 4-Hydroxybenzoyl Coenzyme A Hydrolase, EC 3.1.2.23
   Water + 4-Hydroxybenzoyl Coenzyme A => Proton + Coenzyme A + 4-Hydroxybenzoate  (cytosol)
   KEGG R01301

27. Aldehyde Dehydrogenase [NAD (P)+], EC 1.2.1.5
   Water + Nicotinamide Adenine Dinucleotide + (4-Hydroxyphenyl)Acetaldehyde => 2 Proton + Nicotinamide Adenine Dinucleotide - Reduced + 4-Hydroxyphenylacetate  (cytosol)
   Genes: ALDH3B1 or ALDH3A1 or ALDH3B2 or ALDH1A3

28. Thyroxine 5'-Deiodinase, EC 1.97.1.10, 1.97.1.11
   Nicotinamide Adenine Dinucleotide Phosphate + Iodide + 3,3-Diiodo-L-Thyronine <=> Nicotinamide Adenine Dinucleotide Phosphate - Reduced + 3,3,5-Triiodo-L-Thyronine  (cytosol)
   Genes: DIO3 or DIO2 or DIO1

29. L-Thyroxine Iodohydrolase (Reducing), EC 1.97.1.10
   Nicotinamide Adenine Dinucleotide Phosphate + Iodide + 3,3,5-Triiodo-L-Thyronine <=> Nicotinamide Adenine Dinucleotide Phosphate - Reduced + L-Thyroxine  (cytosol)
   Genes: DIO2 or DIO1
   KEGG R03734

30. Thyroxine 5'-Deiodinase, EC 1.97.1.10
   Nicotinamide Adenine Dinucleotide Phosphate + Iodide + 3,3-Diiodo-L-Thyronine <=> Nicotinamide Adenine Dinucleotide Phosphate - Reduced + 3,3',5'-Triiodothyronine  (cytosol)
   Genes: DIO2 or DIO1

31. HMR 6838, EC 2.8.2.-
   3'-Phosphoadenylyl Sulfate + 3,3',5'-Triiodothyronine => Proton + Adenosine 3,5-Bismonophosphate + Triiodothyronine Sulfate  (cytosol)
   Genes: SULT1B1 or SULT1C2 or SULT1A3
   Evidence: PMID 10199779, 9463486, 8767510, 11397879, 12039030

32. Steryl-Sulfatase, EC 3.1.6.2
   Water + Triiodothyronine Sulfate => Proton + Sulfate + 3,3',5'-Triiodothyronine  (cytosol)
   Genes: STS
   Evidence: PMID 3988241, 8767510, 2765556, 7263841, 11861502

33. HMR 6844, EC 2.8.2.-
   3'-Phosphoadenylyl Sulfate + 3,5-Diiodo-L-Thyronine => Proton + Adenosine 3,5-Bismonophosphate + 3,5-Diiodo-L-Thyronine 4-O-Sulfate  (cytosol)
   Genes: SULT1B1 or SULT1C2 or SULT1A3
   Evidence: PMID 10199779, 9463486, 8767510, 11397879, 12039030

34. HMR 6850, EC 2.8.2.-
   3'-Phosphoadenylyl Sulfate + 3-Monoiodo-L-Thyronine => Proton + Adenosine 3,5-Bismonophosphate + 3-Monoiodo-L-Thyronine 4-O-Sulfate  (cytosol)
   Genes: SULT1B1 or SULT1C2 or SULT1A3
   Evidence: PMID 10199779, 9463486, 8767510, 11397879, 12039030

35. L-Phenylalanine:Oxygen Oxidoreductase (Decarboxylating), EC 1.11.1.7
   Oxygen + L-Phenylalanine => Water + Carbon Dioxide + 2-Phenylacetamide  (cytosol)
   Genes: PRDX6 or EPX or PXDN or PXDNL or LPO
   KEGG R00698

36. 2-Phenylacetamide Amidohydrolase, EC 3.5.1.4
   Water + 2-Phenylacetamide => Ammonium + Phenylacetate  (cytosol)
   Genes: FAAH2
   KEGG R02540

Genes: AOC2, MAOA, AOC1, MAOB, TAT, GOT2, PAH, DDC, HPD, ALDH3B1, ALDH3A1, ALDH3B2, ALDH1A3, GLYAT, GOT1, TH, TYR, COMT, LRTOMT, IL4I1, DIO3, DIO2, DIO1, SULT1B1, SULT1C2, SULT1A3, STS, PRDX6, EPX, PXDN, PXDNL, LPO, FAAH2

Subsystem: Phenylalanine metabolism